# UFL1
Organism: Homo sapiens
Modification: ubiquitination
Protein name: E3 UFM1-protein ligase 1

Substrates and sites (the sources may list a subunit or partner of the modifying enzyme):
1. H4C14: Lys32 [SIGNOR; PMID 30886146]